L-histidine degradation into L-glutamate in Shewanella sediminis (strain HAW-EB3)

Class: Amino-acid degradation

Sub-pathway: N-formimidoyl-L-glutamate from L-histidine
Step 1 of 3: Histidine ammonia-lyase, gene hutH (Ssed_4446), UniProt A8G1S5, EC 4.3.1.3
  L-histidine = trans-urocanate + NH4(+) [RHEA:21232]
  Location: Cytoplasm
  Evidence for the pathway: by sequence model
Step 2 of 3: Urocanate hydratase, gene hutU (Ssed_4447), UniProt A8G1S6, EC 4.2.1.49
  4-imidazolone-5-propanoate = trans-urocanate + H2O [RHEA:13101]
  Cofactors: NAD(+)
  Location: Cytoplasm
  Function: Catalyzes the conversion of urocanate to 4-imidazolone-5-propionate.
  Evidence for the pathway: by sequence model
Step 3 of 3: Imidazolonepropionase, gene hutI (Ssed_4449), UniProt A8G1S8, EC 3.5.2.7
  4-imidazolone-5-propanoate + H2O = N-formimidoyl-L-glutamate [RHEA:23660]
  Cofactors: Zn(2+), Fe(3+)
  Location: Cytoplasm
  Evidence for the pathway: by sequence model
